iIS312_Epimastigote: *Histidine Metabolism
Organism: Trypanosoma cruzi Dm28c
1 reaction and 1 gene.

1. Histidyl-tRNA synthetase, EC 6.1.1.21
   ATP C10H12N5O13P3 + L-Histidine + TRNA(His) -> AMP C10H12N5O7P + L-Histidyl-tRNA(His) + Diphosphate  (cytosol)
   Genes: TCDM_08465
   KEGG R03655; MetaNetX MNXR100643